KCNC4-DT (Homo sapiens): relations recorded in Comparative Toxicogenomics Database

KCNC4-DT is affected by propofol [PMID 35238236].